MNXR118799: reaction in the MetaNetX namespace

Reaction: ginsenoside Mc + D-glucose = Notoginsenoside Fe + H2O
Mass and charge balanced.
Compounds:
- ginsenoside Mc (MNXM1101965; chebi:77491), C41H70O12, charge 0, SMILES CC(C)=CCC[C@](C)(O[C@@H]1O[C@H](CO[C@@H]2O[C@@H](CO)[C@H](O)[C@H]2O)[C@@H](O)[C@H](O)[C@H]1O)[C@H]1CC[C@]2(C)[C@@H]1[C@H](O)C[C@@H]1[C@@]3(C)CC[C@H](O)C(C)(C)[C@@H]3CC[C@]12C
- D-glucose (MNXM1364061; chebi:4167), C6H12O6, charge 0, SMILES OC[C@H]1OC(O)[C@H](O)[C@@H](O)[C@@H]1O
- Notoginsenoside Fe (MNXM13554; chebi:189915), C47H80O17, charge 0, SMILES CC(C)=CCC[C@](C)(O[C@@H]1O[C@H](CO[C@@H]2O[C@@H](CO)[C@H](O)[C@H]2O)[C@@H](O)[C@H](O)[C@H]1O)[C@H]1CC[C@]2(C)[C@@H]1[C@H](O)C[C@@H]1[C@@]3(C)CC[C@H](O[C@@H]4O[C@H](CO)[C@@H](O)[C@H](O)[C@H]4O)C(C)(C)[C@@H]3CC[C@]12C
- H2O (WATER; mnx:WATER), H2O, charge 0, SMILES [H]O[H]

The same reaction in each source database:
- MetaCyc RXN-14612: ginsenoside C-Mc1 + H2O => ginsenoside Mc + D-glucopyranose
- ModelSEED rxn41827: H2O + ginsenoside C-Mc1 = D-Glucose + ginsenoside C-Mc
